EC 4.6.1.15: FAD-AMP lyase (cyclizing) (BRENDA)
Reaction: FAD = AMP + riboflavin cyclic-4',5'-phosphate
Class: Lyases > Phosphorus-oxygen lyases > Phosphorus-oxygen lyases (only sub-subclass identified to date)
Synonyms: dAK, Flavine-adenine-dinucleotide cyclase, FMN cyclase, FMN cyclase/dha kinase, Rivoflavin cyclic phosphate synthase, TKFC, triokinase/FMN cyclase

Protein in Rattus norvegicus: female Wistar rats [Fraiz 1998, Cabezas 2001]; studied in [Cabezas 2005]
Natural substrates and products in Rattus norvegicus: FAD -> AMP + riboflavin cyclic-4',5'-phosphate [Fraiz 1998, Cabezas 2001]
Substrates and products in Rattus norvegicus: FAD -> AMP + riboflavin cyclic-4',5'-phosphate [Cabezas 2005]
Metals and ions in Rattus norvegicus: Mn2+ (enzyme-activating cation) [Fraiz 1998, Cabezas 2001]; Co2+ (enzyme-activating cation) [Cabezas 2001]; Mg2+ , Ca2+, Zn2+, Ni2+, Cu2+, Fe3+, Li+, Na+, K+ not required for activity [Cabezas 2001]
Activators (+) in Rattus norvegicus: Co2+ (activates) [Cabezas 2001]; Mn2+ (activates) [Cabezas 2001]; thirty-five compounds structurally related to FAD tested [Cabezas 2001]
Inhibitors (-) in Rattus norvegicus: FAD (concentration higher than 0.1 mM) [Fraiz 1998]; ADP [Cabezas 2001]; ATP [Cabezas 2001]; FAD (concentration higher than 0.3 mM) [Cabezas 2001]; twelve nucleotidic compounds tested, not inhibited by FMN, cFMN, dADP, dATP, AMP [Cabezas 2001]; ATP (inhibits the FMN cyclase activity) [Cabezas 2005]
Ki in Rattus norvegicus: 0.000025 mM for ADP [Cabezas 2001]; 0.00005 mM for ATP [Cabezas 2001]
KM in Rattus norvegicus: 0.006-0.008 mM for FAD [Fraiz 1998]; 0.009 mM for FAD (Mn2+, pH: 7.5) [Cabezas 2001]; 0.036-0.045 mM for FAD (Mn2+, pH: 8.3) [Cabezas 2001]; 0.09 mM for FAD (Co2+, pH: 7.5) [Cabezas 2001]
kcat in Rattus norvegicus: 4.82 s-1 for FAD (Mn2+, pH: 7.5) [Cabezas 2001]; 19.3-24.1 s-1 for FAD (Mn2+, pH: 8.3) [Cabezas 2001]
Specific activity in Rattus norvegicus: 13 µmol/min/mg (p-nitrophenyl-d-TMP as substrate) [Fraiz 1998]
Localisation in Rattus norvegicus: cytoplasm [Fraiz 1998]
Source tissue in Rattus norvegicus: liver [Fraiz 1998, Cabezas 2001, Cabezas 2005]
Subunits in Rattus norvegicus: dimer [Cabezas 2001]
Molecular weight in Rattus norvegicus: 140000 Da (gel filtration) [Fraiz 1998, Cabezas 2001]; 59000 Da (SDS-PAGE) [Cabezas 2001]; 100000 Da (ultrafiltration) [Cabezas 2001]
pH optimum in Rattus norvegicus: 9 [Fraiz 1998]; 7.3 (Co2+ as activating cation) [Cabezas 2001]; 8.5 (Mn2+ as activating cation) [Cabezas 2001]
Temperature optimum in Rattus norvegicus: 37 °C [Fraiz 1998]
Storage in Rattus norvegicus: -20°C, 1 mg/ml bovine serum albumin [Fraiz 1998]; -80°C, TE: buffer 20 mM Tris-HCl and 0.5 mM EDTA, pH 8.2 at 4°C, 10 months [Cabezas 2001]
Purification in Rattus norvegicus: chromatography on DEAE-cellulose [Cabezas 2001]
Names used in Rattus norvegicus: FMN cyclase/dha kinase (bifunctional enzyme) [Cabezas 2005]

Protein in Homo sapiens: TKFC (Q3LXA3) [Cabezas 2005]; studied in [Rodrigues 2014]
Natural substrates and products in Homo sapiens: FAD -> AMP + riboflavin cyclic-4',5'-phosphate [Rodrigues 2014]
Substrates and products in Homo sapiens: FAD -> AMP + riboflavin cyclic-4',5'-phosphate [Cabezas 2005]
Metals and ions in Homo sapiens: Mn2+ (dependent on) [Rodrigues 2014]
Inhibitors (-) in Homo sapiens: ATP (inhibits the FMN cyclase activity) [Cabezas 2005]; ATP (competitive inhibitor) [Rodrigues 2014]; not inhibited by glycerol [Rodrigues 2014]
Specific activity in Homo sapiens: 0.01-0.02 µmol/min/mg (FMN cyclase activity, lysate supernatant of BL21 cells, pH7.5, 37°C) [Cabezas 2005]
Source tissue in Homo sapiens: brain [Cabezas 2005]
Subunits in Homo sapiens: x * 59400, SDS-PAGE [Cabezas 2005]
Molecular weight in Homo sapiens: 59400 Da (x * 59400, SDS-PAGE) [Cabezas 2005]
Cloning in Homo sapiens: expression in BL21 cells [Cabezas 2005]; expressed in Escherichia coli BL21 cells [Rodrigues 2014]
Names used in Homo sapiens: FMN cyclase/dha kinase (bifunctional enzyme) [Cabezas 2005]; dAK [Rodrigues 2014]; FMN cyclase [Rodrigues 2014]; TKFC [Rodrigues 2014]; triokinase/FMN cyclase [Rodrigues 2014]

References:
[Fraiz 1998] Fraiz, F.J.; Pinto, R.M.; Costas, M.J.; Avalos, M.; Canales, J.; Cabezas, A.; Cameselle, J.C. Enzymic formation of riboflavin 4',5'-cyclic phosphate from FAD: evidence for a specific low-Km FMN cyclase in rat liver (1998), Biochem. J., 330, 881-888.
[Cabezas 2001] Cabezas, A.; Pinto, R.M.; Fraiz, F.; Canales, J.; Gonzalez-Santiago, S.; Cameselle, J.C. Purification, characterization, and substrate and inhibitor structure-activity studies of rat liver FAD-AMP lyase (cyclizing): Preference for FAD and specificity for splitting ribonucleoside diphosphate-X into ribonucleotide and a five-atom cyclic phosphodiester of X, either a monocyclic compound or a cis-bicyclic phosphodiester-pyranose fusion (2001), Biochemistry, 40, 13710-13722.
[Cabezas 2005] Cabezas, A.; Costas, M.J.; Pinto, R.M.; Couto, A.; Cameselle, J.C. Identification of human and rat FAD-AMP lyase (cyclic FMN forming) as ATP-dependent dihydroxyacetone kinases (2005), Biochem. Biophys. Res. Commun., 338, 1682-1689.
[Rodrigues 2014] Rodrigues, J.R.; Couto, A.; Cabezas, A.; Pinto, R.M.; Ribeiro, J.M.; Canales, J.; Costas, M.J.; Cameselle, J.C. Bifunctional homodimeric triokinase/FMN cyclase: contribution of protein domains to the activities of the human enzyme and molecular dynamics simulation of domain movements (2014), J. Biol. Chem., 289, 10620-10636.